C1y-C1y:*-*:C1a+C5x+O2x-C1a+C5x+O2x
KEGG reaction class RC01518 (atom-type changes at the reaction centre, the different atoms and the matched atoms)

Substrate-product pairs
- UDP-2-acetamido-4-dehydro-2,6-dideoxyglucose / UDP-2-acetamido-2,6-dideoxy-beta-L-arabino-hexos-4-ulose
- dTDP-4-oxo-2,6-dideoxy-L-mannose / dTDP-4-oxo-2,6-dideoxy-D-allose
- CDP-4-dehydro-3,6-dideoxy-D-glucose / CDP-4-dehydro-3,6-dideoxy-D-glucose epimer
- dTDP-3-amino-2,3,6-trideoxy-C-methyl-D-erythro-hexopyranos-4-ulose / dTDP-L-4-oxovancosamine
- dTDP-3-methyl-4-oxo-2,6-dideoxy-L-allose / dTDP-3-methyl-4-oxo-2,6-dideoxy-D-glucose
- dTDP-3-amino-2,3,6-trideoxy-4-keto-D-glucose / dTDP-3-amino-4-oxo-2,3,6-trideoxy-L-allose
- dTDP-3-N,N-dimethylamino-2,3,6-trideoxy-4-keto-D-glucose / dTDP-3-N,N-dimethylamino-4-oxo-2,3,6-trideoxy-L-allose

Reactions
- UDP-2-acetamido-2,6-dideoxy-beta-L-arabino-hexos-4-ulose <=> UDP-2-acetamido-4-dehydro-2,6-dideoxyglucose (R12554)
- dTDP-4-oxo-2,6-dideoxy-D-allose <=> dTDP-4-oxo-2,6-dideoxy-L-mannose (R06433)
- CDP-4-dehydro-3,6-dideoxy-D-glucose <=> CDP-4-dehydro-3,6-dideoxy-D-glucose epimer (R08708)
- dTDP-3-amino-2,3,6-trideoxy-C-methyl-D-erythro-hexopyranos-4-ulose <=> dTDP-L-4-oxovancosamine (R06628)
- dTDP-3-methyl-4-oxo-2,6-dideoxy-D-glucose <=> dTDP-3-methyl-4-oxo-2,6-dideoxy-L-allose (R08934)
- dTDP-3-amino-2,3,6-trideoxy-4-keto-D-glucose <=> dTDP-3-amino-4-oxo-2,3,6-trideoxy-L-allose (R11138)
- dTDP-3-N,N-dimethylamino-2,3,6-trideoxy-4-keto-D-glucose <=> dTDP-3-N,N-dimethylamino-4-oxo-2,3,6-trideoxy-L-allose (R11046)

Pathways
- Staurosporine biosynthesis (rn00404)
- Polyketide sugar unit biosynthesis (rn00523)
- Biosynthesis of various nucleotide sugars (rn00541)
- Biosynthesis of vancomycin group antibiotics (rn01055)
- Metabolic pathways (rn01100)
- Biosynthesis of secondary metabolites (rn01110)
- Biosynthesis of nucleotide sugars (rn01250)

Orthologs
- NDP-hexose 5-epimerase [EC:5.1.3.-] (K13316)
- CDP-3, 6-dideoxy-D-glycero-D-glycero-4-hexulose-5-epimerase [EC:5.1.-.-] (K15857)
- 5-epimerase [EC:5.1.3.-] (K16438)
